Curated chemical-gene interactions, Comparative Toxicogenomics Database
Organism: Rattus norvegicus

The compound affects the expression of mRNA:
- Acaca, Acly, Actb, Adh1c, Aif1, Ak4, Akr7a3, Alas2, Aldh1a1, Atf4, Atp9a, Cd36, Cdh17, Ces2a, Chp1, Crp, Cyp2c12, Cyp2e1, Cyp8b1, Dhcr7, Dusp1, Eef2, Eif3l, Ephx1, Fads1, Fdps, G6pd, Gclc, Gsta3, Hacl1, Hba-a1, Hbb-b1, Hhex, Hmgcr, HSD3B, Idh1, Idi1, Insig1, Ipmk, Kidins220, Lsr, Me1, Mobp, Mt1a, Ndufv2, Nqo1, Oat, Onecut1, Pcyox1, Pfkfb1, Pla2g4a, Psma4, Rabggtb, Rcn2, Rims3, Rpl21, Rps27a, RT1-N1, Saraf, Septin3, Slco1a4, Sqle, Srebf1, Sult2a6, Thrsp, UGT1A6, Ugt2b1 (PMID 15878777)

The compound results in increased expression of mRNA:
- A1cf, Apob, Dao, Eif4g2, Elovl5, Hnf4a, Poldip2, Ppp2r1a, Rxra (PMID 15878777)
- Cyp1a1, Foxa1, Gh1, Pgr, Plagl1, Sstr2 (PMID 28732322)
- Ahr, Aip, Ccnd1, Pttg1 (PMID 27853917)
- Hhex, Nr1d2, Rgs3 (PMID 17905399)
- Bax, Casp3 (PMID 21143203)
- Cyp2e1 (PMID 12919724)
- S1pr1 (PMID 33749080)

The compound results in increased expression of protein:
- Apaf1, Casp1, Casp2, Casp8, Casp9, Dffa (PMID 17171516)
- Bad, Bag1, Bax, Tp53 (PMID 18093815)
- Gpt, Il1b, Il2, Il6 (PMID 33749080)
- Ccl2, Il1a, Tnf (PMID 15902427)
- Cyp1a1, Cyp2b1, Cyp2b2 (PMID 8135039)
- Pdx1, Rab14, Zfp36 (PMID 15468289)
- Cyp2a1, Cyp4a1 (PMID 8620572)
- Cyp2e1 (PMID 12919724)

The compound results in decreased expression of mRNA:
- Atp5me, Fasn, G6pc1, Ndufa5, Rpl35, Rpl35a, Rpl36a, Rpl37, Rps24, Son (PMID 15878777)
- Cd74, Egfr, Epb41l1, Hnrnpul1, Id4, Pla2g6, Pmepa1, Rap1gap, Vwf (PMID 17905399)
- Bcl2 (PMID 21143203)

The compound results in decreased expression of protein:
- Cyp1a1, Cyp1a2, Cyp2a1 (PMID 8517779)
- Alb (PMID 33749080)
- Cyp2c11 (PMID 8135039)
- Cyp2e1 (PMID 15274493)
- Gstp1 (PMID 8347175)
- Rapgef4 (PMID 15468289)
- Sstr2 (PMID 28732322)

The compound results in decreased activity of protein:
- Ada (PMID 17562280)
- Alad (PMID 3344524)
- Cat (PMID 21511895)
- Cyp2e1 (PMID 18407866)
- Gck (PMID 26056850)

The compound results in increased activity of protein:
- G6pc1, Pck1 (PMID 26056850)
- Cdk2 (PMID 9118908)
- Cyp2e1 (PMID 12919724)
- Por (PMID 3080823)

The compound results in decreased expression of:
- Cyp1a1, Cyp1a2, Cyp2a1, Cyp3a23-3a1 (PMID 9010585)

The compound results in increased phosphorylation of protein:
- Rb1 (PMID 9118908)
- Tp53 (PMID 8076368)

The compound binds to protein:
- Alb (PMID 1638689)

The compound analog binds to protein:
- Cacna2d1 (PMID 16380257)

The compound results in increased secretion of protein:
- Gh1 (PMID 28732322)

The compound affects the expression of protein:
- Plagl1 (PMID 28732322)

Interactions in context:
- [the compound co-treated with methylmercury II co-treated with Trichloroethylene] results in decreased expression of ACVR1C mRNA (PMID 17905399)
- [the compound binds to ALB protein] which results in increased chemical synthesis of ALB protein modified form (PMID 1638689)
- the compound promotes the reaction [ALB protein binds to 2-benzoquinone] (PMID 9826945)
- the compound promotes the reaction [ALB protein binds to quinone] (PMID 9826945)
- daphnetin inhibits the reaction [the compound results in decreased expression of ALB protein] (PMID 33749080)
- [the compound co-treated with methylmercury II co-treated with Trichloroethylene] results in decreased expression of ANPEP mRNA (PMID 17905399)
- [the compound co-treated with methylmercury II co-treated with Trichloroethylene] results in increased expression of ARHGAP18 mRNA (PMID 17905399)
- [the compound co-treated with methylmercury II co-treated with Trichloroethylene] results in increased expression of ATF5 mRNA (PMID 17905399)
- Decitabine inhibits the reaction [the compound results in increased expression of BAX mRNA] (PMID 21143203)
- Decitabine inhibits the reaction [the compound results in decreased expression of BCL2 mRNA] (PMID 21143203)
- trichostatin A inhibits the reaction [the compound results in decreased expression of BCL2 mRNA] (PMID 21143203)
- [the compound co-treated with methylmercury II co-treated with Trichloroethylene] results in increased expression of BCL2L1 mRNA (PMID 17905399)
- [the compound co-treated with methylmercury II co-treated with Trichloroethylene] results in increased expression of BET1 mRNA (PMID 17905399)
- [the compound co-treated with methylmercury II co-treated with Trichloroethylene] results in increased expression of BNIP3 mRNA (PMID 17905399)
- [the compound co-treated with methylmercury II co-treated with Trichloroethylene] results in increased expression of CASP3 mRNA (PMID 17905399)
- Decitabine inhibits the reaction [the compound results in increased expression of CASP3 mRNA] (PMID 21143203)
- [the compound co-treated with methylmercury II co-treated with Trichloroethylene] results in increased expression of CCNG1 mRNA (PMID 17905399)
- [the compound co-treated with methylmercury II co-treated with Trichloroethylene] results in increased expression of CD47 mRNA (PMID 17905399)
- [the compound co-treated with methylmercury II co-treated with Trichloroethylene] results in decreased expression of CD63 mRNA (PMID 17905399)
- [the compound co-treated with methylmercury II co-treated with Trichloroethylene] results in increased expression of CDK6 mRNA (PMID 17905399)
- [the compound co-treated with methylmercury II co-treated with Trichloroethylene] results in increased expression of CHP1 mRNA (PMID 17905399)
- [the compound co-treated with methylmercury II co-treated with Trichloroethylene] results in decreased expression of CITED2 mRNA (PMID 17905399)
- [the compound co-treated with methylmercury II co-treated with Trichloroethylene] results in increased expression of COL1A1 mRNA (PMID 17905399)
- [the compound co-treated with methylmercury II co-treated with Trichloroethylene] results in decreased expression of COL3A1 mRNA (PMID 17905399)
- [the compound co-treated with methylmercury II co-treated with Trichloroethylene] results in increased expression of CSNK2A1 mRNA (PMID 17905399)
- the compound inhibits the reaction [Phenobarbital results in increased expression of CYP2B1 protein] (PMID 9118895)
- CYP2B1 protein results in increased metabolism of the compound (PMID 8211999)
- [CYP2B1 protein results in increased metabolism of the compound] which results in increased chemical synthesis of hydroquinone (PMID 8211999)
- [CYP2B1 protein results in increased metabolism of the compound] which results in increased chemical synthesis of Phenol (PMID 8211999)
- CYP2C11 protein affects the reaction [the compound results in increased metabolism of Toluene] (PMID 8620572)
- Acrylonitrile inhibits the reaction [[the compound results in increased expression of CYP2E1 protein] which results in increased metabolism of the compound] (PMID 9010585)
- the compound promotes the reaction [CYP2E1 protein results in increased metabolism of Methylene Chloride] (PMID 8889796)
- [the compound results in increased activity of CYP2E1 protein] which results in increased metabolism of 2-dichlorobenzene (PMID 9817075)
- [the compound results in increased activity of CYP2E1 protein] which results in increased metabolism of chlorobenzene (PMID 9817075)
- [the compound results in increased expression of CYP2E1 protein] which results in increased metabolism of aniline (PMID 9010585)
- [the compound results in increased expression of CYP2E1 protein] which results in increased metabolism of the compound (PMID 9010585)
- [the compound results in increased expression of CYP2E1 protein] which results in increased metabolism of chlorobenzene (PMID 9010585)
- [the compound results in increased expression of CYP2E1 protein] which results in increased metabolism of Toluene (PMID 9010585)
- CYP2E1 protein affects the reaction [the compound results in increased metabolism of Toluene] (PMID 8620572)
- CYP2E1 protein affects the susceptibility to the compound (PMID 9118891)
- CYP2E1 protein results in increased metabolism of the compound (PMID 1739413, 3416296, 8211999)
- [CYP2E1 protein results in increased metabolism of the compound] which results in increased chemical synthesis of hydroquinone (PMID 8211999)
- [CYP2E1 protein results in increased metabolism of the compound] which results in increased chemical synthesis of Phenol (PMID 8211999)
- CYP2E1 protein results in increased oxidation of the compound (PMID 9118895)
- daphnetin inhibits the reaction [the compound results in increased expression of CYP2E1 mRNA] (PMID 33749080)
- dihydroxyethyldithiocarbamate inhibits the reaction [[the compound results in increased activity of CYP2E1 protein] which results in increased metabolism of 2-dichlorobenzene] (PMID 9817075)
- dihydroxyethyldithiocarbamate inhibits the reaction [[the compound results in increased activity of CYP2E1 protein] which results in increased metabolism of chlorobenzene] (PMID 9817075)
- Ditiocarb inhibits the reaction [[the compound results in increased expression of CYP2E1 protein] which results in increased metabolism of the compound] (PMID 9010585)
- EPHX1 protein promotes the reaction [CYP2E1 protein results in increased metabolism of the compound] (PMID 8211999)
- EPHX1 protein promotes the reaction [[CYP2E1 protein results in increased metabolism of the compound] which results in increased chemical synthesis of the compound metabolite] (PMID 8211999)
- EPHX1 protein promotes the reaction [[CYP2E1 protein results in increased metabolism of the compound] which results in increased chemical synthesis of hydroquinone] (PMID 8211999)
- EPHX1 protein promotes the reaction [[CYP2E1 protein results in increased metabolism of the compound] which results in increased chemical synthesis of Phenol] (PMID 8211999)
- Melatonin inhibits the reaction [the compound results in increased activity of CYP2E1 protein] (PMID 20338863)
- [Methylcholanthrene results in decreased expression of CYP2E1 protein] which affects the metabolism of the compound (PMID 9118891)
- Progesterone promotes the reaction [the compound results in decreased activity of CYP2E1 protein] (PMID 18407866)
- [the compound co-treated with methylmercury II co-treated with Trichloroethylene] results in decreased expression of DHCR24 mRNA (PMID 17905399)
- [the compound co-treated with methylmercury II co-treated with Trichloroethylene] results in decreased expression of ECE1 mRNA (PMID 17905399)
- [the compound co-treated with methylmercury II co-treated with Trichloroethylene] results in decreased expression of EGR1 mRNA (PMID 17905399)
- [the compound co-treated with methylmercury II co-treated with Trichloroethylene] results in increased expression of FBXO3 mRNA (PMID 17905399)
- [the compound results in increased activity of G6PC1 protein] which results in increased abundance of Blood Glucose (PMID 26056850)
- daphnetin inhibits the reaction [the compound results in increased expression of GPT protein] (PMID 33749080)
- the compound affects the localization of and results in decreased activity of GUSB protein (PMID 79528)
- Selenic Acid inhibits the reaction [the compound affects the localization of and results in decreased activity of GUSB protein] (PMID 79528)
- [the compound co-treated with methylmercury II co-treated with Trichloroethylene] results in increased expression of ID2 mRNA (PMID 17905399)
- [the compound co-treated with methylmercury II co-treated with Trichloroethylene] results in decreased expression of IGFBP3 mRNA (PMID 17905399)
- [the compound co-treated with methylmercury II co-treated with Trichloroethylene] results in increased expression of IL13RA1 mRNA (PMID 17905399)
- daphnetin inhibits the reaction [the compound results in increased expression of IL1B protein] (PMID 33749080)
- daphnetin inhibits the reaction [the compound results in increased expression of IL2 protein] (PMID 33749080)
- daphnetin inhibits the reaction [the compound results in increased expression of IL6 protein] (PMID 33749080)
- [the compound co-treated with methylmercury II co-treated with Trichloroethylene] results in decreased expression of LTBR mRNA (PMID 17905399)
- [the compound co-treated with methylmercury II co-treated with Trichloroethylene] results in decreased expression of MAPKAPK2 mRNA (PMID 17905399)
- [the compound co-treated with methylmercury II co-treated with Trichloroethylene] results in increased expression of MDM2 mRNA (PMID 17905399)
- [the compound co-treated with methylmercury II co-treated with Trichloroethylene] results in decreased expression of MFGE8 mRNA (PMID 17905399)
- [the compound co-treated with methylmercury II co-treated with Trichloroethylene] results in increased expression of MTPN mRNA (PMID 17905399)
- [the compound co-treated with methylmercury II co-treated with Trichloroethylene] results in increased expression of NDUFS1 mRNA (PMID 17905399)
- [the compound co-treated with methylmercury II co-treated with Trichloroethylene] results in decreased expression of NFKB1 mRNA (PMID 17905399)
- [the compound co-treated with methylmercury II co-treated with Trichloroethylene] results in decreased expression of NHERF1 mRNA (PMID 17905399)
- [the compound co-treated with methylmercury II co-treated with Trichloroethylene] results in decreased expression of NR2F6 mRNA (PMID 17905399)
- [the compound co-treated with methylmercury II co-treated with Trichloroethylene] results in increased expression of PDCL3 mRNA (PMID 17905399)
- [the compound co-treated with methylmercury II co-treated with Trichloroethylene] results in increased expression of PLD1 mRNA (PMID 17905399)
- [the compound co-treated with methylmercury II co-treated with Trichloroethylene] results in increased expression of PLS3 mRNA (PMID 17905399)
- [the compound co-treated with methylmercury II co-treated with Trichloroethylene] results in increased expression of PRLR mRNA (PMID 17905399)
- [the compound co-treated with methylmercury II co-treated with Trichloroethylene] results in decreased expression of PROC mRNA (PMID 17905399)
- [the compound co-treated with methylmercury II co-treated with Trichloroethylene] results in increased expression of PTEN mRNA (PMID 17905399)
- [the compound co-treated with methylmercury II co-treated with Trichloroethylene] results in decreased expression of PTH1R mRNA (PMID 17905399)
- [the compound co-treated with methylmercury II co-treated with Trichloroethylene] results in decreased expression of PTMS mRNA (PMID 17905399)
- [the compound co-treated with methylmercury II co-treated with Trichloroethylene] results in decreased expression of PTPRF mRNA (PMID 17905399)
- [the compound co-treated with methylmercury II co-treated with Trichloroethylene] results in increased expression of RAB9 mRNA (PMID 17905399)
- [the compound co-treated with methylmercury II co-treated with Trichloroethylene] results in decreased expression of RHOB mRNA (PMID 17905399)
- [the compound co-treated with methylmercury II co-treated with Trichloroethylene] results in increased expression of RTN4 mRNA (PMID 17905399)
- daphnetin inhibits the reaction [the compound results in increased expression of S1PR1 mRNA] (PMID 33749080)
- [the compound co-treated with methylmercury II co-treated with Trichloroethylene] results in decreased expression of SLC16A1 mRNA (PMID 17905399)
- [the compound co-treated with methylmercury II co-treated with Trichloroethylene] results in decreased expression of SLCO1A1 mRNA (PMID 17905399)
- [the compound co-treated with methylmercury II co-treated with Trichloroethylene] results in increased expression of SOS2 mRNA (PMID 17905399)
- [the compound co-treated with methylmercury II co-treated with Trichloroethylene] results in decreased expression of SPARC mRNA (PMID 17905399)
- [the compound co-treated with methylmercury II co-treated with Trichloroethylene] results in decreased expression of STOM mRNA (PMID 17905399)
- [the compound co-treated with methylmercury II co-treated with Trichloroethylene] results in increased expression of SULT2A6 mRNA (PMID 17905399)
- daphnetin inhibits the reaction [the compound results in increased expression of TNF protein] (PMID 33749080)
- [the compound co-treated with methylmercury II co-treated with Trichloroethylene] results in decreased expression of TNFRSF1A mRNA (PMID 17905399)
- the compound results in increased phosphorylation of and results in increased activity of TP53 protein (PMID 9118908)
- [the compound co-treated with methylmercury II co-treated with Trichloroethylene] results in decreased expression of TXNIP mRNA (PMID 17905399)
- [Methylcholanthrene results in increased activity of UGT1A6 protein] which affects the metabolism of the compound (PMID 1981726)
- [the compound co-treated with methylmercury II co-treated with Trichloroethylene] results in increased expression of YWHAQ mRNA (PMID 17905399)

Effects on cell and tissue processes:
- the compound results in increased 5-aminolevulinate synthase activity, in Liver (PMID 3344524)
- the compound affects ATP metabolic process, in Pituitary Gland, Cells, Cultured (PMID 27853917)
- [the compound affects ATP metabolic process] which affects the abundance of Adenosine Triphosphate, in Pituitary Gland, Cells, Cultured (PMID 27853917)
- the compound results in decreased blood coagulation, in Blood (PMID 33749080)
- daphnetin inhibits the reaction [the compound results in decreased blood coagulation], in Blood (PMID 33749080)
- the compound results in increased cell population proliferation, in Pituitary Gland, Cells, Cultured (PMID 27853917)
- the compound affects cell proliferation in bone marrow, in Bone Marrow, Granulocyte Precursor Cells (PMID 33749080)
- the compound affects cell proliferation in bone marrow, in Bone Marrow, Erythroid Precursor Cells (PMID 33749080)
- the compound affects cell proliferation in bone marrow, in Bone Marrow, Lymphoid Progenitor Cells (PMID 33749080)
- daphnetin inhibits the reaction [the compound affects cell proliferation in bone marrow], in Bone Marrow, Granulocyte Precursor Cells (PMID 33749080)
- daphnetin inhibits the reaction [the compound affects cell proliferation in bone marrow], in Bone Marrow, Erythroid Precursor Cells (PMID 33749080)
- daphnetin inhibits the reaction [the compound affects cell proliferation in bone marrow], in Bone Marrow, Lymphoid Progenitor Cells (PMID 33749080)
- the compound results in increased cellular metabolic process, in Pituitary Gland, Cells, Cultured (PMID 27853917)
- the compound results in increased detection of oxidative stress, in Plasma (PMID 33749080)
- [the compound results in increased detection of oxidative stress] which results in increased abundance of 8-Hydroxy-2'-Deoxyguanosine, in Plasma (PMID 33749080)
- daphnetin inhibits the reaction [[the compound results in increased detection of oxidative stress] which results in increased abundance of 8-Hydroxy-2'-Deoxyguanosine], in Plasma (PMID 33749080)
- the compound affects glutathione metabolic process, in Plasma (PMID 33749080)
- [the compound affects glutathione metabolic process] which results in decreased abundance of Glutathione, in Plasma (PMID 33749080)
- daphnetin inhibits the reaction [[the compound affects glutathione metabolic process] which results in decreased abundance of Glutathione], in Plasma (PMID 33749080)
- the compound results in decreased hemoglobin biosynthetic process, in Blood (PMID 33749080)
- daphnetin inhibits the reaction [the compound results in decreased hemoglobin biosynthetic process], in Blood (PMID 33749080)
- the compound affects hemopoiesis, in Erythrocytes (PMID 33749080)
- daphnetin inhibits the reaction [the compound affects hemopoiesis], in Erythrocytes (PMID 33749080)
- the compound affects leukocyte homeostasis, in Leukocytes (PMID 33749080)
- the compound affects leukocyte homeostasis, in Neutrophils (PMID 33749080)
- the compound affects leukocyte homeostasis, in Monocytes (PMID 33749080)
- the compound affects leukocyte homeostasis, in Lymphocytes (PMID 33749080)
- [the compound affects leukocyte homeostasis] which affects lymphocyte homeostasis, in Lymphocytes (PMID 33749080)
- [the compound affects leukocyte homeostasis] which affects monocyte homeostasis, in Monocytes (PMID 33749080)
- [the compound affects leukocyte homeostasis] which affects neutrophil homeostasis, in Neutrophils (PMID 33749080)
- daphnetin inhibits the reaction [[the compound affects leukocyte homeostasis] which affects lymphocyte homeostasis], in Lymphocytes (PMID 33749080)
- daphnetin inhibits the reaction [[the compound affects leukocyte homeostasis] which affects monocyte homeostasis], in Monocytes (PMID 33749080)
- daphnetin inhibits the reaction [[the compound affects leukocyte homeostasis] which affects neutrophil homeostasis], in Neutrophils (PMID 33749080)
- the compound affects lipid catabolic process, in Plasma (PMID 33749080)
- [the compound affects lipid catabolic process] which results in increased abundance of Malondialdehyde, in Plasma (PMID 33749080)
- daphnetin inhibits the reaction [[the compound affects lipid catabolic process] which results in increased abundance of Malondialdehyde], in Plasma (PMID 33749080)
- the compound affects megakaryocyte development, in Bone Marrow, Megakaryocytes (PMID 33749080)
- daphnetin inhibits the reaction [the compound affects megakaryocyte development], in Bone Marrow, Megakaryocytes (PMID 33749080)
- the compound results in increased membrane lipid catabolic process, in Liver, Microsomes (PMID 20338863)
- the compound results in increased membrane lipid catabolic process, in Liver, Mitochondria (PMID 20338863)
- Melatonin inhibits the reaction [the compound results in increased membrane lipid catabolic process], in Liver, Microsomes (PMID 20338863)
- Melatonin inhibits the reaction [the compound results in increased membrane lipid catabolic process], in Liver, Mitochondria (PMID 20338863)
- the compound affects platelet formation, in Blood Platelets (PMID 33749080)
- the compound affects reactive oxygen species metabolic process, in Plasma (PMID 33749080)
- [the compound affects reactive oxygen species metabolic process] which results in increased abundance of Reactive Oxygen Species, in Plasma (PMID 33749080)
- daphnetin inhibits the reaction [[the compound affects reactive oxygen species metabolic process] which results in increased abundance of Reactive Oxygen Species], in Plasma (PMID 33749080)

Compound: Benzene (MeSH D001554)
